lysosome processing enabled by vps16 (D.rerio)
Organism: Danio rerio
Type: Gene Ontology causal activity model

Activities:
1. activity of vps16 [PMID 33938619]
   is causally upstream of or within lysosome organization [PMID 33938619]

2. activity of vps16 [PMID 33938619]
   is causally upstream of or within myelination [PMID 33938619]

Gene products: vps16